# C1b-C2b:*-*:C1b+C2b-C2b+C2b; C1b-C2b:*-*:C1b+C2b-C2b+C2b; C1b-C2b:*-*:C1b+C2c-C2b+C2c; C1b-C2b:*-*:C1b+C2c-C2b+C2c; C2b-C2b:*-*:C2b+C2b-C2b+C2b; C2b-C2b:*-*:C2b+C2b-C2b+C2b
KEGG reaction class RC02606 (atom-type changes at the reaction centre, the different atoms and the matched atoms)

[Substrate-product pairs]
- 15-cis-Phytoene / all-trans-zeta-Carotene

[Reactions]
- 15-cis-Phytoene + 2 Acceptor <=> all-trans-zeta-Carotene + 2 Reduced acceptor (R09693)
